Organism: Brucella abortus biovar 1 (strain 9-941)

Sub-pathway: chorismate from D-erythrose 4-phosphate and phosphoenolpyruvate
Step 2 of 7: 3-dehydroquinate synthase, gene aroB (BruAb1_2003), UniProt Q57AM9, EC 4.2.3.4
  7-phospho-2-dehydro-3-deoxy-D-arabino-heptonate = 3-dehydroquinate + phosphate [RHEA:21968]
  Cofactors: Co(2+), Zn(2+), NAD(+)
  Location: Cytoplasm
  Evidence for the pathway: by sequence model
Step 3 of 7: 3-dehydroquinate dehydratase, gene aroQ (BruAb1_0919), UniProt P0C101, EC 4.2.1.10
  3-dehydroquinate = 3-dehydroshikimate + H2O [RHEA:21096]
  Evidence for the pathway: by sequence model
Step 4 of 7: Shikimate dehydrogenase (NADP(+)), gene aroE (BruAb1_2044), UniProt Q57AI9, EC 1.1.1.25
  shikimate + NADP(+) = 3-dehydroshikimate + NADPH + H(+) [RHEA:17737]
  Function: Involved in the biosynthesis of the chorismate, which leads to the biosynthesis of aromatic amino acids. Catalyzes the reversible NADPH linked reduction of 3-dehydroshikimate (DHSA) to yield shikimate (SA).
  Evidence for the pathway: by sequence model
Step 5 of 7: Shikimate kinase, gene aroK (BruAb1_2004), UniProt Q57AM8, EC 2.7.1.71
  shikimate + ATP = 3-phosphoshikimate + ADP + H(+) [RHEA:13121]
  Cofactors: Mg(2+)
  Location: Cytoplasm
  Function: Catalyzes the specific phosphorylation of the 3-hydroxyl group of shikimic acid using ATP as a cosubstrate.
  Evidence for the pathway: by sequence model
Step 6 of 7: 3-phosphoshikimate 1-carboxyvinyltransferase, gene aroA (BruAb1_0025), UniProt P0C100, EC 2.5.1.19
  3-phosphoshikimate + phosphoenolpyruvate => 5-O-(1-carboxyvinyl)-3-phosphoshikimate + phosphate [RHEA:21256]
  Location: Cytoplasm
  Evidence for the pathway: by sequence model
Step 7 of 7: Chorismate synthase, gene aroC (BruAb1_0450), UniProt Q57ET8, EC 4.2.3.5
  5-O-(1-carboxyvinyl)-3-phosphoshikimate = chorismate + phosphate [RHEA:21020]
  Cofactors: FMNH2
  Evidence for the pathway: by sequence model

Pathway: chorismate biosynthesis (metabolic intermediate biosynthesis) in Brucella abortus biovar 1 (strain 9-941).
